EC 1.8.1.12, trypanothione-disulfide reductase (SABIO-RK enzyme)
Other names: trypanothione:NADP+ oxidoreductase; trypanothione reductase; NADPH2:trypanothione oxidoreductase
Class: Oxidoreductases > Acting on a sulfur group of donors > With NAD(+) or NADP(+) as acceptor

Reactions measured:
- NADP+ + Reduced trypanothione <-> H+ + NADPH + Oxidized trypanothione